MNXR168038: reaction in the MetaNetX namespace

Reaction: glutarate + H(+) + 1-O-hexadecyl-sn-glycero-3-phosphocholine = 1-O-hexadecyl-2-glutaryl-sn-glycero-3-phosphocholine + H2O
Mass and charge balanced.
Compounds:
- glutarate (MNXM1021; chebi:30921), C5H6O4, charge -2, SMILES O=C([O-])CCCC(=O)[O-]
- H(+) (MNXM1; mnx:PROTON), H, charge 1, SMILES [H+]
- 1-O-hexadecyl-sn-glycero-3-phosphocholine (MNXM60417; chebi:64496), C24H52NO6P, charge 0, SMILES CCCCCCCCCCCCCCCCOC[C@@H](O)COP(=O)([O-])OCC[N+](C)(C)C
- 1-O-hexadecyl-2-glutaryl-sn-glycero-3-phosphocholine (MNXM146845; chebi:78371), C29H57NO9P, charge -1, SMILES CCCCCCCCCCCCCCCCOC[C@H](COP(=O)([O-])OCC[N+](C)(C)C)OC(=O)CCCC(=O)[O-]
- H2O (WATER; mnx:WATER), H2O, charge 0, SMILES [H]O[H]

The same reaction in each source database:
- Rhea 41700: 1-O-hexadecyl-2-glutaryl-sn-glycero-3-phosphocholine + H2O = 1-O-hexadecyl-sn-glycero-3-phosphocholine + glutarate + H(+)
